SMAD4: pathway-derived functional interactions
Reactome functional interaction network. Organism: Homo sapiens.

- SMAD4 acts on [activation, catalysis, same complex, same reaction, shared input] MYC.
- SMAD4 acts on [activation, expression control, same complex, shared input] NKX2-5.
- SMAD4 acts on [activation, same complex, same reaction, shared input] MAX, NR3C1, SMAD3, ZBTB17.
- SMAD4 acts on [activation, same complex, shared input] ATF2, TGIF2, YBX1.
- SMAD4 acts on [activation] GATA-4.
- SMAD4 acts on [catalysis, same complex, shared input] RPS27A, TBXT, TCF7L1, TCF7L2, UBA52, UBB, UBC.
- SMAD4 acts on [catalysis, same reaction] MYCN.
- SMAD4 acts on [catalysis] AXIN1, CCND1, EN1, EN2, MMP7, MYCL, PPARD.
- SMAD4 acts on [expression control, same complex, shared input] AR.
- SMAD4 acts on [expression control] AKR1B1, APOB, AREG, BGN, BTRC, CCL2, CDKN1A, CDKN2B, COL7A1, EDN1, EPO, EPX, FSHB, GADD45B, IHH, NKX2-1, PTHLH, TIMP1, TNC, TNNC1, VIP, ZNF823.
- SMAD4 acts on and is acted on by [activation, expression control] TGFB1.
- SMAD4 acts on and is acted on by [activation, same complex, shared input] ESR1.
- SMAD4 acts on and is acted on by [expression control, same complex, same reaction, shared input] JUN.
- SMAD4 acts on and is inhibited (-) by [activation, inhibition, same complex, shared input] FOXG1, HDAC1, NANOG, POU5F1, SOX2, TGIF1.
- SMAD4 acts on and is inhibited (-) by [expression control, inhibition, same complex, shared input] HNF4A.
- SMAD4 inhibits (-) [activation, inhibition, same complex, shared input] EP300.
- SMAD4 inhibits (-) [inhibition, same complex, same reaction, shared input] SMAD2.
- SMAD4 inhibits (-) [inhibition, same complex, shared input] TFE3, WWTR1.
- SMAD4 inhibits (-) [inhibition] EBF2, HNRNPU.
- SMAD4 inhibits (-) and is acted on by [activation, expression control, inhibition, same complex, shared input] SP1.
- SMAD4 inhibits (-) and is acted on by [activation, inhibition, same complex, shared input] MYOD1.
- SMAD4 inhibits (-) and is acted on by [activation, inhibition, shared input] TCF3.
- SMAD4 inhibits (-) and is acted on by [activation, inhibition] MYF5, MYF6, MYOG, RARA, RXRA.
- SMAD4 inhibits and is inhibited by (-) [inhibition, same complex, shared input] FOXH1.
- SMAD4 is acted on by [activation, same complex] TGFBR2.
- SMAD4 is acted on by [activation] BMP7, CDH1, CDK2, CDK4, KAT2A, KAT2B, KPNA2, KPNB1, NCOA1, NUP153, NUP214, PIAS3, TGFB2.
- SMAD4 is acted on by [catalysis] CCNC, CCNK, CCNT1, CCNT2, CDK8, CDK9, UBE2D1, UBE2D3.
- SMAD4 is acted on by [expression control, same complex, same reaction, shared input] FOS.
- SMAD4 is acted on by [expression control, same complex, shared input] CEBPB.
- SMAD4 is acted on by [expression control] JUNB, NRF1.
- SMAD4 is functionally linked, without direction, to [activation, inhibition, same complex, shared input] CREBBP.
- SMAD4 is functionally linked, without direction, to [activation, inhibition, shared input] SMAD6.
- SMAD4 is functionally linked, without direction, to [activation, inhibition] CITED1.
- SMAD4 is functionally linked, without direction, to [same complex, same reaction, shared input] FOXO1, FOXO3, FOXO4, HELLS, MIXL1, ZNF423.
- SMAD4 is functionally linked, without direction, to [same complex, shared input] ARID1A, ARNT, BCL9, CBFB, CTNNB1, DCP1A, DLX1, E2F4, E2F5, EOMES, EP400, FOXA2, FOXP1, GATA3, GATA4, GATA6, HIF1A, HLTF, IRF7, KLF4, LEF1, MED15, MEF2C, MEN1, NCOR2, NEDD4L, PARP1, PBX1, PPM1A, PRDM14, PYGO1, PYGO2, RBL1, RUNX1, RUNX2, RUNX3, SALL4, SKIL, SMAD5, SMAD9, SMARCA1, SMARCA2, SMARCA4, SMARCA5, SMARCAL1, SMARCB1, SMARCC1, SMARCC2, SMARCD1, SMARCD2, SMARCD3, SMARCE1, SMURF2, SRCAP, STK11, STK11IP, TBPL2, TBX20, TFDP1, TFDP2, TGFBRAP1, TRIM33, UBE2I, USP9X, VDR, ZSCAN10.
- SMAD4 is functionally linked, without direction, to [same complex] ATF3, SP3, TGFBR1, ZFYVE16.
- SMAD4 is functionally linked, without direction, to [same reaction] ATP1B4, CREB1, EPAS1, KLF16, MESP1, NR5A1, RELA, SNW1, ZIC3.
- SMAD4 is functionally linked, without direction, to [shared input] NCOA2.
- SMAD4 is inhibited by (-) [inhibition, same complex, same reaction, shared input] NCOA3.
- SMAD4 is inhibited by (-) [inhibition, same complex, shared input] HDAC2, NCOR1, PIAS4, RBBP4, RBBP7, SAP18, SAP30, SIN3A, SIN3B, SKI, SMAD1.
- SMAD4 is inhibited by (-) [inhibition, same complex] CTBP1.
- SMAD4 is inhibited by (-) [inhibition] DRAP1, HSPA8, MAPK1, MAPK3, SMAD7, SMURF1, SNIP1.